Data on one enzyme class from the literature (BRENDA) (part 7 of 7)

Cloning:
- an overexpression system is described that facilitates the determination of high-resolution crystal structures of HybOC and, hence, a prediction of the quaternary structure of the HybOCAB complex; Escherichia coli [Beaton 2018]
- expressed in Escherichia coli; Clostridium acetobutylicum, Desulfovibrio vulgaris, Escherichia coli [Hambourger 2008, Pilet 2009, Flanagan 2016]
- expressed in Escherichia coli BL21 (DE3) cells; Methanocaldococcus jannaschii [Vogt 2008]
- expressed in Escherichia coli JM109 cells; Cupriavidus necator [Lenz 2007]
- expression in Escherichia coli; Clostridium acetobutylicum, Thermococcus kodakarensis [Kutty 2006, Sasaki 2012]
- expression in Escherichia coli as GST-tagged enzyme; Enterobacter cloacae [Mishra 2004]
- expression of Strep-tagged enzyme; Wolinella succinogenes [Gross 2004]
- genes encoding the large (hydA) and small (hydB) subunits of the [FeFe] hydrogenase cloned in T7 promoter plasmids. Expression in Escherichia coli; Desulfovibrio vulgaris [Mansure 2008]
- heterologous expression and synthesis of [FeFe] hydrogenase in Clostridium acetobutylicum ATCC 824; Chlamydomonas reinhardtii [Stripp 2009]
- heterologously expressed in Escherichia coli BL21(DE3) from vector pY71 N-His6-shydA1*; Chlamydomonas reinhardtii [Kuchenreuther 2009]
- hydA1 and hydA2 expressed in Escherichia coli; Chlamydomonas reinhardtii [Pilet 2009]
- HydADELTAEFG cloned into a pET Duet vector and modified for the presence of an N-terminal six-histidine tag. Expressed in Escherichia coli BL21(DE3) cells; Chlamydomonas reinhardtii [Mulder 2009]
- mutant enzymes expressed in Escherichia coli; Cupriavidus necator [Buhrke 2005]
- overexpressed in a non-tagged version using plasmid pLO6, harboring the complete MBH operon, in Ralstonia eutropha strain HF631; Cupriavidus necator H16 [Saggu 2009]
- overproduced in Escherichia coli BL21(DE3) cells; Methanocaldococcus jannaschii [Hiromoto 2009]
- variants expressed from epPCR and DNA shuffling plasmid pBS(Kan)HycE in Escherichia coli BW25113 hyaB hybC hycE DELTAkan; Escherichia coli [Maeda 2008]

Purification:
- 467fold with a yield of 0.13%, to homogeneity, under anaerobic and reducing conditions using sodium dithionite as reducing agent, by ultrafiltration; Tetraselmis sp. KSN-2002 [Bhosale 2007]
- ammonium sulfate precipitation and phenyl-Sepharose column chromatography; Methanocaldococcus jannaschii [Vogt 2008]
- apparent homogeneity; Pyrococcus furiosus, Desulfovibrio multispirans, Methanosarcina barkeri [Bryant 1989, Czechowski 1984, Meuer 1999]
- by affinity chromatography, ca. 99% pure; Cupriavidus necator H16 [Saggu 2009]
- by gel filtration, 55fold; Persephonella hydrogeniphila [Nishimura 2009]
- by immobilized metal-affinity chromatography; Chlamydomonas reinhardtii [Kuchenreuther 2009]
- cytosolic [NiFe] hydrogenase large subunit HyhL; Thermococcus kodakarensis [Sasaki 2012]
- DEAE 52 cellulose column chromatography; Alteromonas macleodii [Vargas 2011]
- DEAE Sepharose column chromatography and Q Sepharose HiLoad column chromatography; Escherichia coli [Forzi 2007]
- DEAE-cellulose column chromatography and phenyl-Sepharose column chromatography; Desulfomicrobium baculatum [Tsygankov 2007]
- density-gradient centrifugation, column chromatography; Acidianus ambivalens [Laska 2003]
- HisTrap Ni affinity column chromatography, and Superdex 200 gel filtration; Escherichia coli [Flanagan 2016]
- homogeneity; Hydrogenobacter thermophilus [Ishii 2000]
- HydADELTAEFG purified by anion exchange chromatography; Chlamydomonas reinhardtii [Mulder 2009]
- Ni-NTA column chromatography; Pyrococcus furiosus [Chandrayan 2015]
- partial; Thermodesulfobacterium thermophilum, Methanothermococcus thermolithotrophicus, Methanocaldococcus jannaschii, Methanococcus maripaludis, Methanotorris igneus [Fauque 1992, Hei 1994]
- partially and fully purified; Thiocapsa roseopersicina [Bodo 2009]
- partially purified; Megalodesulfovibrio gigas [Rodrigues 2003]
- purification of the protein under strictly anaerobic and reducing conditions to obtain the as-isolated state of HydA1; Chlamydomonas reinhardtii [Stripp 2009]
- purified protein forms a complex with histidine protein kinase; Cupriavidus necator [Bernhard 2001]
- Q-Sepharose column chromatography, Biogel hydroxyapatite column chromatography, and Superdex 200 gel filtration; Hydrogenimonas thermophila [Nishimura 2010]
- recombinant enzyme; Enterobacter cloacae, Wolinella succinogenes, Solidesulfovibrio fructosivorans [Mishra 2004, Gross 2004, DeLacey 2003]
- recombinant Strep-tag enzyme; Solidesulfovibrio fructosivorans [Dementin 2004]
- Strep-Tactin Superflow column chromatography; Cupriavidus necator [Lenz 2007]
- the large subunit HoxC is purified without its small subunit. Two forms of HoxC are identified. Both forms contain iron but only substoichiometric amounts of nickel. One form is a homodimer of HoxC whereas the second also contains the Ni-Fe site maturation proteins HypC and HypB. Despite the presence of the Ni-Fe active site in some of the proteins, both forms, which lack the Fe-S clusters normally present in hydrogenases, cannot activate hydrogen. The incomplete insertion of nickel into the NiFe site provides direct evidence that Fe precedes Ni in the course of metal center assembly; Cupriavidus necator [Winter 2005]
- to homogeneity by gel filtration, 2.4fold; Aeropyrum camini [Nishimura 2009]
- to homogeneity, by gel filtration, 133fold purified and 68.2% of yield relative to the membrane; Hydrogenophaga sp. [Yoon 2009]

Application:
- brewing (used for production of hydrogen from brewery yeast waste); Clostridium butyricum [Jen 2007]
- industry (inhibition by dioxygen is a major drawback for the application of [FeFe]-hydrogenase in hydrogen fuel production or as electrocatalysts for hydrogen oxidation in fuel cells); Clostridium pasteurianum [Stiebritz 2009]
- synthesis (endogenous hydrogenases Hyd-1 and Hyd-2 can be utilized to engineer H2 in a microbial cell factory manner); Escherichia coli [Yang 2021]
- synthesis (hydrogenases Hyd-1 and Hyd-2 are engineered to enable the cells to efficiently utilize hydrogen gas as a source of reducing equivalents, which increased the yield of reduced fermentation products, e.g. succinate or lactate. By upregulating the expression of the hydrogenase, the spectrum of fermentation products shifts toward the reductive end compared to that of the wild type); Escherichia coli [Yang 2021]

Enzyme: EC 1.12.99.6: hydrogenase (acceptor).
Names used:
- [Fe] hydrogenase; Methanocaldococcus jannaschii [Vogt 2008]
- [Fe]-hydA; uncultured bacterium [Xing 2008]
- [Fe]-hydrogenase; Methanocaldococcus jannaschii, uncultured bacterium [Shima 2008, Xing 2008, Hiromoto 2009]
- [FeFe] hydrogenase; Chlamydomonas reinhardtii, Desulfovibrio vulgaris, synthetic construct [Stripp 2009, Mansure 2008, Windhager 2008, Wright 2009, Wang 2008]
- [FeFe]-H2ase; synthetic construct, Clostridium pasteurianum [Wang 2008, Filippi 2015]
- [FeFe]-hydrogenase; Desulfovibrio desulfuricans, Clostridium acetobutylicum, synthetic construct, Chlamydomonas reinhardtii, Desulfovibrio vulgaris, Thermotoga maritima, Clostridium pasteurianum, Thermoanaerobacterium saccharolyticum [Parkin 2006, Hambourger 2008, Green 2009, Pilet 2009, Barton 2008, Justice 2008, Stiebritz 2009, Olsen 2008, Shaw 2009, Kuchenreuther 2009, Filippi 2015]
- [FeFe]H2ase; synthetic construct, Desulfovibrio vulgaris, Desulfovibrio vulgaris str. Hildenborough [Green 2009, Tye 2008]
- [Ni-Fe] hydrogenase; Tetraselmis sp. KSN-2002 [Bhosale 2007]
- [NiFe] hydrogenase; Thiocapsa roseopersicina, Cupriavidus necator H16, Hydrogenimonas thermophila, Synechococcus sp., Arthrospira platensis, Synechocystis sp., Prochlorothrix hollandica, Prochlorococcus marinus, Limnospira maxima, Lyngbya sp., Microcystis aeruginosa, Nostoc punctiforme, Gloeobacter violaceus, Thermosynechococcus vestitus, Synechococcus elongatus, Trichodesmium erythraeum, Gloeocapsa alpicola, Crocosphaera watsonii, Lyngbya aestuarii, Crocosphaera subtropica ATCC 51142, Acaryochloris marina, Nostoc sp., Candidatus Atelocyanobacterium thalassa, Lyngbya majuscula, Trichormus variabilis, Cylindrospermopsis raciborskii, Raphidiopsis brookii, Cronbergia siamensis SAG 11.82, Coleofasciculus chthonoplastes, Cyanobium sp., Nodularia spumigena, Spirulina subsalsa, Prochlorococcus marinus subsp. marinus, Prochlorococcus marinus subsp. pastoris, 'Nostoc azollae' 0708, Thermococcus kodakarensis, Escherichia coli [Bodo 2009, Saggu 2009, Ludwig 2009, Nishimura 2010, Barz 2010, Sasaki 2012, Zhang 2020]
- [NiFe]-hydrogenase; Escherichia coli, Cupriavidus necator, Alteromonas macleodii, Streptomyces sp. [Maeda 2007, Lenz 2007, Dias 2008, Vargas 2011, Constant 2010, Cracknell 2009]
- [NiFe]-hydrogenase 2; Escherichia coli [Pinske 2015]
- [NiFe]-hydrogenase-2; Escherichia coli [Forzi 2007]
- [NiFe]H2ase; Megalodesulfovibrio gigas [Ichikawa 2009]
- [NiFe]hydrogenase; Megalodesulfovibrio gigas [Ichikawa 2009]
- [NiFeSe]-hydrogenase; Desulfomicrobium baculatum [Parkin 2008]
- ECH; Megalodesulfovibrio gigas [Rodrigues 2003]
- EchA; Megalodesulfovibrio gigas [Rodrigues 2003]
- EchB; Megalodesulfovibrio gigas [Rodrigues 2003]
- EchD; Megalodesulfovibrio gigas [Rodrigues 2003]
- EchE; Megalodesulfovibrio gigas [Rodrigues 2003]
- EchF; Megalodesulfovibrio gigas [Rodrigues 2003]
- endo-hydrogenase; Azorhizobium caulinodans [Ciccolella 2010]
- energy-converting hydrogenase; Rubrivivax gelatinosus [Eckert 2019]
- exo-hydrogenase; Azorhizobium caulinodans [Ciccolella 2010]
- Fe-hydrogenase; Desulfovibrio vulgaris [Chardin 2003]
- Fe-only hydrogenase; synthetic construct [Chiang 2009]
- H2-sensing [NiFe] hydrogenase; Cupriavidus necator [Winter 2005, Buhrke 2005]
- Hfs; Thermoanaerobacterium saccharolyticum [Shaw 2009]
- Hmd; Methanocaldococcus jannaschii [Vogt 2008]
- HoxEFUYH type [NiFe] hydrogenase; Allochromatium vinosum [Long 2007]
- HoxG; Cupriavidus necator [Fritsch 2011]
- HupB (gene name, EC 1.12.99.6); Rubrivivax gelatinosus [Eckert 2019]
- HupL; Anabaena sp., Trichodesmium erythraeum, Crocosphaera watsonii, Lyngbya aestuarii, Synechococcus sp., Arthrospira platensis, Synechocystis sp., Prochlorothrix hollandica, Prochlorococcus marinus, Limnospira maxima, Lyngbya sp., Microcystis aeruginosa, Nostoc punctiforme, Gloeobacter violaceus, Thermosynechococcus vestitus, Synechococcus elongatus, Gloeocapsa alpicola, Crocosphaera subtropica ATCC 51142, Acaryochloris marina, Nostoc sp., Candidatus Atelocyanobacterium thalassa, Lyngbya majuscula, Trichormus variabilis, Cylindrospermopsis raciborskii, Raphidiopsis brookii, Cronbergia siamensis SAG 11.82, Coleofasciculus chthonoplastes, Cyanobium sp., Nodularia spumigena, Spirulina subsalsa, Prochlorococcus marinus subsp. marinus, Prochlorococcus marinus subsp. pastoris, 'Nostoc azollae' 0708 [Ghirardi 2007, Barz 2010]
- HupL (large subunit of uptake hydrogenase); Nostoc sp., Gloeothece sp., Cronbergia siamensis SAG 11.82 [Ghirardi 2007]
- HupS (small subunit of uptake hydrogenase); Nostoc sp., Gloeothece sp., Cronbergia siamensis SAG 11.82 [Ghirardi 2007]
- hupSLW; Gloeothece sp. [Oliveira 2004]
- Hya; Shewanella decolorationis, Salmonella enterica, Geobacter sulfurreducens [Hong 2008, Zbell 2009, Tremblay 2012]
- HyaA; Escherichia coli [Pinske 2012]
- HyaB; Escherichia coli [Pinske 2012]
- Hyb; Geobacter sulfurreducens [Coppi 2004]
- HybA (subunit); Escherichia coli [Pinske 2015]
- HyC; Escherichia coli [Mirzoyan 2018]
- HycE; Escherichia coli [Maeda 2008]
- HycE (hydrogenase 3); Escherichia coli [Maeda 2007]
- Hyd X; Clostridium pasteurianum [Filippi 2015]
- Hyd-1; Escherichia coli [Flanagan 2016, Zhang 2020]
- Hyd-2; Escherichia coli [Forzi 2007, Pinske 2015, Beaton 2018]
- Hyd-3; Escherichia coli [Mirzoyan 2018]
- Hyd-4; Escherichia coli [Mirzoyan 2018]
- HYD1; Escherichia coli [Pinske 2012]
- hydA; Enterobacter cloacae, Clostridium acetobutylicum, uncultured bacterium, Chlamydomonas reinhardtii, Desulfovibrio vulgaris [Mishra 2004, Hambourger 2008, Xing 2008, Mulder 2009, Mansure 2008]
- HydA1; Chlamydomonas reinhardtii [Stripp 2009, Pilet 2009, Kuchenreuther 2009]
- HydA2; Chlamydomonas reinhardtii [Pilet 2009]
- HydB; Desulfovibrio vulgaris [Mansure 2008]
- hydrogen uptake hydrogenase; Escherichia coli [Maeda 2007]
- hydrogen-forming methylenetetrahydromethanopterin dehydrogenase; Methanocaldococcus jannaschii [Vogt 2008]
- hydrogenase 1 (hydrogen uptake activity only); Escherichia coli [Maeda 2007]
- hydrogenase 2; Escherichia coli [Pinske 2015]
- hydrogenase 2 (hydrogen uptake activity only); Escherichia coli [Maeda 2007]
- hydrogenase 3; Escherichia coli [Maeda 2008]
- hydrogenase 3 (hydrogen uptake and synthesis activity); Escherichia coli [Maeda 2007]
- hydrogenase 3 (hydrogenase 3 is the large subunit of a [Ni-Fe]-type hydrogenase); Escherichia coli [Maeda 2008]
- hydrogenase I (bidirectional) (catalyzes H2 oxidation and reduction at similar rates); Clostridium pasteurianum [Adams 1987]
- hydrogenase II; Aeropyrum camini [Nishimura 2009]
- hydrogenase II (uptake) (preferentially catalyzes H2 oxidation); Clostridium pasteurianum [Adams 1987]
- hydrogenase-1; Escherichia coli [Flanagan 2016, Zhang 2020]
- hydrogenase-2; Escherichia coli [Beaton 2018]
- hydrogenase-Fe-S; Thermoanaerobacterium saccharolyticum [Shaw 2009]
- hydrogenases Hyd-1; Escherichia coli [Yang 2021]
- hydrogenases Hyd-2; Escherichia coli [Yang 2021]
- hyf; Escherichia coli [Mirzoyan 2018]
- HyhL (large subunit); Thermococcus kodakarensis [Sasaki 2012]
- HynSL; Alteromonas macleodii [Vargas 2011]
- HynSL hydrogenase; Thiocapsa roseopersicina [Bodo 2009]
- Hyq; Azorhizobium caulinodans [Ciccolella 2010]
- iron-sulfur-cluster-free hydrogenase; Methanocaldococcus jannaschii [Vogt 2008]
- Mbh; Hydrogenophaga sp., Cupriavidus necator H16, Cupriavidus necator [Yoon 2009, Saggu 2009, Ludwig 2009, Cracknell 2009]
- membrane-bound [NiFe]-hydrogenase; Hydrogenophaga sp. [Yoon 2009]
- Ni-Fe hydrogenase; Shewanella decolorationis [Hong 2008]
- NiFe hydrogenase; Allochromatium vinosum, Solidesulfovibrio fructosivorans, Escherichia coli [George 2004, DeLacey 2003, Abou Hamdan 2012, Flanagan 2016]
- NiFe(Se) hydrogenase; Desulfovibrio vulgaris [Loeffler 2019]
- NiFe-hydrogenase; Solidesulfovibrio fructosivorans [Chardin 2003, Lill 2009]
- NIFeSe-hydrogenase; Desulfomicrobium norvegicum [Chardin 2003]
- regulatory hydrogenase; Cupriavidus necator [Lenz 2007]
- respiratory hydrogenase; Shewanella decolorationis, Azorhizobium caulinodans [Hong 2008, Ciccolella 2010]
- SHI; Pyrococcus furiosus [Chandrayan 2015]
- uptake [NiFe] hydrogenase:; Acidithiobacillus ferrooxidans [Schroeder 2007]
- uptake [NiFe]-hydrogenase; Cupriavidus necator [Cracknell 2009]
- uptake hydrogenase; Anabaena sp., Trichodesmium erythraeum, Crocosphaera watsonii, Lyngbya aestuarii, Nostoc sp., Gloeothece sp., Cronbergia siamensis SAG 11.82, Shewanella decolorationis, Nostoc punctiforme, Lyngbya majuscula, Azorhizobium caulinodans, Synechococcus sp., Arthrospira platensis, Synechocystis sp., Prochlorothrix hollandica, Prochlorococcus marinus, Limnospira maxima, Lyngbya sp., Microcystis aeruginosa, Gloeobacter violaceus, Thermosynechococcus vestitus, Synechococcus elongatus, Gloeocapsa alpicola, Crocosphaera subtropica ATCC 51142, Acaryochloris marina, Candidatus Atelocyanobacterium thalassa, Trichormus variabilis, Cylindrospermopsis raciborskii, Raphidiopsis brookii, Coleofasciculus chthonoplastes, Cyanobium sp., Nodularia spumigena, Spirulina subsalsa, Prochlorococcus marinus subsp. marinus, Prochlorococcus marinus subsp. pastoris, 'Nostoc azollae' 0708 [Ghirardi 2007, Hong 2008, Seabra 2009, Ciccolella 2010, Barz 2010]

References:
[Adams 1987] Adams, M.W.W. The mechanisms of hydrogen activation and carbon monoxide binding by hydrogenase I and hydrogenase II of Clostridium pasteurianum (1987), J. Biol. Chem., 262, 15054-15061.
[Bernhard 2001] Bernhard, M.; Buhrke, T.; Bleijlevens, B.; De Lacey, A.L.; Fernandez, V.M.; Albracht, S.P.J.; Friedrich, B. The H2 sensor of Ralstonia eutropha. Biochemical characteristics, spectroscopic properties, and its interaction with a histidine protein kinase (2001), J. Biol. Chem., 276, 15592-15597.
[Bryant 1989] Bryant, F.O.; Adams, M.W.W. Characterization of hydrogenase from the hyperthermophilic archaebacterium, Pyrococcus furiosus (1989), J. Biol. Chem., 264, 5070-5079.
[Czechowski 1984] Czechowski, M.H.; He, S.H.; Nacro, M.; DerVartanian, D.V.; Peck, H.D., Jr.; LeGall, J. A cytoplasmic nickel-iron hydrogenase with high specific activity from Desulfovibrio multispirans sp. n., a new species of sulfate reducing bacterium (1984), Biochem. Biophys. Res. Commun., 125, 1025-1032.
[Fauque 1992] Fauque, G.; Czechowski, M.; Berlier, Y.M.; Lespinat, P.A.; LeGall, J.; Moura, J.J.G. Partial purification and characterization of the first hydrogenase isolated from a thermophilic sulfate-reducing bacterium (1992), Biochem. Biophys. Res. Commun., 184, 1256-1260.
[Ishii 2000] Ishii, M.; Takishita, S.; Iwasaki, T.; Peerapornpisal, Y.; Yoshino, J.I.; Kodama, T.; Igarashi, Y. Purification and characterization of membrane-bound hydrogenase from Hydrogenobacter thermophilus strain TK-6, an obligately autotrophic, thermophilic, hydrogen-oxidizing bacterium (2000), Biosci. Biotechnol. Biochem., 64, 492-502.
[Meuer 1999] Meuer, J.; Bartoschek, S.; Koch, J.; Kunkel, A.; Hedderich, R. Purification and catalytic properties of Ech hydrogenase from Methanosarcina barkeri (1999), Eur. J. Biochem., 265, 325-335.
[Chardin 2003] Chardin, B.; Giudici-Orticoni, M.T.; De Luca, G.; Guigliarelli, B.; Bruschi, M. Hydrogenases in sulfate-reducing bacteria function as chromate reductase (2003), Appl. Microbiol. Biotechnol., 63, 315-321.
[Rodrigues 2003] Rodrigues, R.; Valente, F.M.A.; Pereira, I.A.C.; Oliveira, S.; Rodrigues-Pousada, C. A novel membrane-bound Ech [NiFe] hydrogenase in Desulfovibrio gigas (2003), Biochem. Biophys. Res. Commun., 306, 366-375.
[Mishra 2004] Mishra, J.; Khurana, S.; Kumar, N.; Ghosh, A.K.; Das, D. Molecular cloning, characterization, and overexpression of a novel [Fe]-hydrogenase isolated from a high rate of hydrogen producing Enterobacter cloacae IIT-BT 08 (2004), Biochem. Biophys. Res. Commun., 324, 679-685.
[George 2004] George, S.J.; Kurkin, S.; Thorneley, R.N.; Albracht, S.P. Reactions of H2, CO, and O2 with active [NiFe]-hydrogenase from Allochromatium vinosum. A stopped-flow infrared study (2004), Biochemistry, 43, 6808-6819.
[Coppi 2004] Coppi, M.V.; O'Neil, R.A.; Lovley, D.R. Identification of an uptake hydrogenase required for hydrogen-dependent reduction of Fe(III) and other electron acceptors by Geobacter sulfurreducens (2004), J. Bacteriol., 186, 3022-3028.
[Dementin 2004] Dementin, S.; Burlat, B.; De Lacey, A.L.; Pardo, A.; Adryanczyk-Perrier, G.; Guigliarelli, B.; Fernandez, V.M.; Rousset, M. A Glutamate is the essential proton transfer gate during the catalytic cycle of the [NiFe] hydrogenase (2004), J. Biol. Chem., 279, 10508-10513.
[Gross 2004] Gross, R.; Pisa, R.; Sanger, M.; Lancaster, C.R.; Simon, J. Characterization of the menaquinone reduction site in the diheme cytochrome b membrane anchor of Wolinella succinogenes NiFe-hydrogenase (2004), J. Biol. Chem., 279, 274-281.
[DeLacey 2003] DeLacey, A.L.; Fernandez, V.M.; Rousset, M.; Cavazza, C.; Hatchikian, E.C. Spectroscopic and kinetic characterization of active site mutants of Desulfovibrio fructosovoransNi-Fe hydrogenase (2003), J. Biol. Inorg. Chem., 8, 129-134.
[Laska 2003] Laska, S.; Lottspeich, F.; Kletzin, A. Membrane-bound hydrogenase and sulfur reductase of the hyperthermophilic and acidophilic archaeon Acidianus ambivalens (2003), Microbiology, 149, 2357-2371.
[Oliveira 2004] Oliveira, P.; Leitao, E.; Tamagnini, P.; Moradas-Ferreira, P.; Oxelfelt, F. Characterization and transcriptional analysis of hupSLW in Gloeothece sp. ATCC 27152: an uptake hydrogenase from a unicellular cyanobacterium (2004), Microbiology, 150, 3647-3655.
[Winter 2005] Winter, G.; Buhrke, T.; Lenz, O.; Jones, A.K.; Forgber, M.; Friedrich, B. A model system for [NiFe] hydrogenase maturation studies: Purification of an active site-containing hydrogenase large subunit without small subunit (2005), FEBS Lett., 579, 4292-4296.
[Parkin 2006] Parkin, A.; Cavazza, C.; Fontecilla-Camps, J.C.; Armstrong, F.A. Electrochemical investigations of the interconversions between catalytic and inhibited states of the [FeFe]-hydrogenase from Desulfovibrio desulfuricans (2006), J. Am. Chem. Soc., 128, 16808-16815.
[Buhrke 2005] Buhrke, T.; Lenz, O.; Krauss, N.; Friedrich, B. Oxygen tolerance of the H2-sensing [NiFe] hydrogenase from Ralstonia eutropha H16 is based on limited access of oxygen to the active site (2005), J. Biol. Chem., 280, 23791-23796.
[Schroeder 2007] Schroeder, O.; Bleijlevens, B.; de Jongh, T.E.; Chen, Z.; Li, T.; Fischer, J.; Foerster, J.; Friedrich, C.G.; Bagley, K.A.; Albracht, S.P.; Lubitz, W. Characterization of a cyanobacterial-like uptake [NiFe] hydrogenase: EPR and FTIR spectroscopic studies of the enzyme from Acidithiobacillus ferrooxidans (2007), J. Biol. Inorg. Chem., 12, 212-233.
[Long 2007] Long, M.; Liu, J.; Chen, Z.; Bleijlevens, B.; Roseboom, W.; Albracht, S.P. Characterization of a HoxEFUYH type of [NiFe] hydrogenase from Allochromatium vinosum and some EPR and IR properties of the hydrogenase module (2007), J. Biol. Inorg. Chem., 12, 62-78.
[Kutty 2006] Kutty, R.; Bennett, G.N. Studies on inhibition of transformation of 2,4,6-trinitrotoluene catalyzed by Fe-only hydrogenase from Clostridium acetobutylicum (2006), J. Ind. Microbiol. Biotechnol., 33, 368-376.
[Ghirardi 2007] Ghirardi, M.L.; Posewitz, M.C.; Maness, P.; Dubini, A.; Yu, J.; Seibert, M. Hydrogenases and hydrogen photoproduction in oxygenic photosynthetic organisms (2007), Annu. Rev. Plant Biol., 58, 71-91.
[Jen 2007] Jen, C.J.; Chou, C.H.; Hsu, P.C.; Yu, S.J.; Chen, W.E.; Lay, J.J.; Huang, C.C.; Wen, F.S. Flow-FISH analysis and isolation of clostridial strains in an anaerobic semi-solid bio-hydrogen producing system by hydrogenase gene target (2007), Appl. Microbiol. Biotechnol., 74, 1126-1134.
[Maeda 2007] Maeda, T.; Sanchez-Torres, V.; Wood, T.K. Escherichia coli hydrogenase 3 is a reversible enzyme possessing hydrogen uptake and synthesis activities (2007), Appl. Microbiol. Biotechnol., 76, 1035-1042.
[Maeda 2008] Maeda, T.; Sanchez-Torres, V.; Wood, T.K. Protein engineering of hydrogenase 3 to enhance hydrogen production (2008), Appl. Microbiol. Biotechnol., 79, 77-86.
[Hong 2008] Hong, Y.G.; Guo, J.; Sun, G.P. Identification of an uptake hydrogenase for hydrogen-dependent dissimilatory azoreduction by Shewanella decolorationis S12 (2008), Appl. Microbiol. Biotechnol., 80, 517-524.
[Tsygankov 2007] Tsygankov, A.A.; Minakov, E.A.; Zorin, N.A.; Gosteva, K.S.; Voronin, O.G.; Karyakin, A.A. Measuring the pH dependence of hydrogenase activities (2007), Biochemistry, 72, 968-973.
[Forzi 2007] Forzi, L.; Hellwig, P.; Thauer, R.K.; Sawers, R.G. The CO and CN(-) ligands to the active site Fe in [NiFe]-hydrogenase of Escherichia coli have different metabolic origins (2007), FEBS Lett., 581, 3317-3321.
[Lenz 2007] Lenz, O.; Zebger, I.; Hamann, J.; Hildebrandt, P.; Friedrich, B. Carbamoylphosphate serves as the source of CN(-), but not of the intrinsic CO in the active site of the regulatory [NiFe]-hydrogenase from Ralstonia eutropha (2007), FEBS Lett., 581, 3322-3326.
[Hambourger 2008] Hambourger, M.; Gervaldo, M.; Svedruzic, D.; King, P.W.; Gust, D.; Ghirardi, M.; Moore, A.L.; Moore, T.A. [FeFe]-hydrogenase-catalyzed H2 production in a photoelectrochemical biofuel cell (2008), J. Am. Chem. Soc., 130, 2015-2022.
[Vogt 2008] Vogt, S.; Lyon, E.J.; Shima, S.; Thauer, R.K. The exchange activities of [Fe] hydrogenase (iron-sulfur-cluster-free hydrogenase) from methanogenic archaea in comparison with the exchange activities of [FeFe] and [NiFe] hydrogenases (2008), J. Biol. Inorg. Chem., 13, 97-106.
[Bhosale 2007] Bhosale, S.H.; Pant, A.; Khan, M.I. Purification and characterization of putative alkaline [Ni-Fe] hydrogenase from unicellular marine green alga, Tetraselmis kochinensis NCIM 1605 (2007), Microbiol. Res., 164, 131-137.
[Shima 2008] Shima, S.; Pilak, O.; Vogt, S.; Schick, M.; Stagni, M.S.; Meyer-Klaucke, W.; Warkentin, E.; Thauer, R.K.; Ermler, U. The crystal structure of [Fe]-hydrogenase reveals the geometry of the active site (2008), Science, 321, 572-575.
[Xing 2008] Xing, D.; Ren, N.; Rittmann, B. Genetic diversity of hydrogen-producing bacteria in an acidophilic ethanol-H2-coproducing system, analyzed using the [Fe]-hydrogenase gene (2008), Appl. Environ. Microbiol., 74, 1232-1239.
[Dias 2008] Dias, A.V.; Mulvihill, C.M.; Leach, M.R.; Pickering, I.J.; George, G.N.; Zamble, D.B. Structural and biological analysis of the metal sites of Escherichia coli hydrogenase accessory protein HypB (2008), Biochemistry, 47, 11981-11991.
[Lill 2009] Lill, S.O.; Siegbahn, P.E. An autocatalytic mechanism for NiFe-hydrogenase: reduction to Ni(I) followed by oxidative addition (2009), Biochemistry, 48, 1056-1066.
[Stripp 2009] Stripp, S.; Sanganas, O.; Happe, T.; Haumann, M. The structure of the active site H-cluster of [FeFe] hydrogenase from the green alga Chlamydomonas reinhardtii studied by X-ray absorption spectroscopy (2009), Biochemistry, 48, 5042-5049.
[Mulder 2009] Mulder, D.W.; Ortillo, D.O.; Gardenghi, D.J.; Naumov, A.V.; Ruebush, S.S.; Szilagyi, R.K.; Huynh, B.; Broderick, J.B.; Peters, J.W. Activation of HydA(DeltaEFG) requires a preformed [4Fe-4S] cluster (2009), Biochemistry, 48, 6240-6248.
[Bodo 2009] Bodo, G.; Branca, R.M.; Toth, A.; Horvath, D.; Bagyinka, C. Concentration-dependent front velocity of the autocatalytic hydrogenase reaction (2009), Biophys. J., 96, 4976-4983.
[Mansure 2008] Mansure, J.J.; Hallenbeck, P.C. Desulfovibrio vulgaris Hildenborough HydE and HydG interact with the HydA subunit of the [FeFe] hydrogenase (2008), Biotechnol. Lett., 30, 1765-1769.
[Windhager 2008] Windhager, J.; Seidel, R.A.; Apfel, U.P.; Goerls, H.; Linti, G.; Weigand, W. Oxidation of diiron and triiron sulfurdithiolato complexes: mimics for the active site of [FeFe]-hydrogenase (2008), Chem. Biodivers., 5, 2023-2041.
[Wright 2009] Wright, J.A.; Pickett, C.J. Protonation of a subsite analogue of [FeFe]-hydrogenase: mechanism of a deceptively simple reaction revealed by time-resolved IR spectroscopy (2009), Chem. Commun. (Camb. ), 38, 5719-5721.
[Wang 2008] Wang, N.; Wang, M.; Zhang, T.; Li, P.; Liu, J.; Sun, L. A proton-hydride diiron complex with a base-containing diphosphine ligand relevant to the [FeFe]-hydrogenase active site (2008), Chem. Commun. (Camb. ), 44, 5800-5802.
[Ichikawa 2009] Ichikawa, K.; Matsumoto, T.; Ogo, S. Critical aspects of [NiFe]hydrogenase ligand composition (2009), Dalton Trans., 22, 4304-4309.
[Green 2009] Green, K.N.; Hess, J.L.; Thomas, C.M.; Darensbourg, M.Y. Resin-bound models of the [FeFe]-hydrogenase enzyme active site and studies of their reactivity (2009), Dalton Trans., 22, 4344-4350.
[Pilet 2009] Pilet, E.; Nicolet, Y.; Mathevon, C.; Douki, T.; Fontecilla-Camps, J.C.; Fontecave, M. The role of the maturase HydG in [FeFe]-hydrogenase active site synthesis and assembly (2009), FEBS Lett., 583, 506-511.
[Hiromoto 2009] Hiromoto, T.; Ataka, K.; Pilak, O.; Vogt, S.; Stagni, M.S.; Meyer-Klaucke, W.; Warkentin, E.; Thauer, R.K.; Shima, S.; Ermler, U. The crystal structure of C176A mutated [Fe]-hydrogenase suggests an acyl-iron ligation in the active site iron complex (2009), FEBS Lett., 583, 585-590.
[Yoon 2009] Yoon, K.S.; Sakai, Y.; Tsukada, N.; Fujisawa, K.; Nishihara, H. Purification and biochemical characterization of a membrane-bound [NiFe]-hydrogenase from a hydrogen-oxidizing, lithotrophic bacterium, Hydrogenophaga sp. AH-24 (2009), FEMS Microbiol. Lett., 290, 114-120.
[Barton 2008] Barton, B.E.; Rauchfuss, T.B. Terminal hydride in [FeFe]-hydrogenase model has lower potential for H2 production than the isomeric bridging hydride (2008), Inorg. Chem., 47, 2261-2263.
[Tye 2008] Tye, J.W.; Darensbourg, M.Y.; Hall, M.B. Refining the active site structure of iron-iron hydrogenase using computational infrared spectroscopy (2008), Inorg. Chem., 47, 2380-2388.
[Justice 2008] Justice, A.K.; De Gioia, L.; Nilges, M.J.; Rauchfuss, T.B.; Wilson, S.R.; Zampella, G. Redox and structural properties of mixed-valence models for the active site of the [FeFe]-hydrogenase: progress and challenges (2008), Inorg. Chem., 47, 7405-7414.
[Stiebritz 2009] Stiebritz, M.T.; Reiher, M. Theoretical study of dioxygen induced inhibition of [FeFe]-hydrogenase (2009), Inorg. Chem., 48, 7127-7140.
[Chiang 2009] Chiang, M.H.; Liu, Y.C.; Yang, S.T.; Lee, G.H. Biomimetic model featuring the NH proton and bridging hydride related to a proposed intermediate in enzymatic H(2) production by Fe-only hydrogenase (2009), Inorg. Chem., 48, 7604-7612.
[Olsen 2008] Olsen, M.T.; Bruschi, M.; De Gioia, L.; Rauchfuss, T.B.; Wilson, S.R. Nitrosyl derivatives of diiron(I) dithiolates mimic the structure and Lewis acidity of the [FeFe]-hydrogenase active site (2008), J. Am. Chem. Soc., 130, 12021-12030.
[Parkin 2008] Parkin, A.; Goldet, G.; Cavazza, C.; Fontecilla-Camps, J.C.; Armstrong, F.A. The difference a Se makes? Oxygen-tolerant hydrogen production by the [NiFeSe]-hydrogenase from Desulfomicrobium baculatum (2008), J. Am. Chem. Soc., 130, 13410-13416.
[Shaw 2009] Shaw, A.J.; Hogsett, D.A.; Lynd, L.R. Identification of the [FeFe]-hydrogenase responsible for hydrogen generation in Thermoanaerobacterium saccharolyticum and demonstration of increased ethanol yield via hydrogenase knockout (2009), J. Bacteriol., 191, 6457-6464.
[Saggu 2009] Saggu, M.; Zebger, I.; Ludwig, M.; Lenz, O.; Friedrich, B.; Hildebrandt, P.; Lendzian, F. Spectroscopic insights into the oxygen-tolerant membrane-associated [NiFe] hydrogenase of Ralstonia eutropha H16 (2009), J. Biol. Chem., 284, 16264-16276.
[Ludwig 2009] Ludwig, M.; Schubert, T.; Zebger, I.; Wisitruangsakul, N.; Saggu, M.; Strack, A.; Lenz, O.; Hildebrandt, P.; Friedrich, B. Concerted action of two novel auxiliary proteins in assembly of the active site in a membrane-bound [NiFe] hydrogenase (2009), J. Biol. Chem., 284, 2159-2168.
[Nishimura 2009] Nishimura, H.; Sako, Y. Purification and characterization of the oxygen-thermostable hydrogenase from the aerobic hyperthermophilic archaeon Aeropyrum camini (2009), J. Biosci. Bioeng., 108, 299-303.
[Kuchenreuther 2009] Kuchenreuther, J.M.; Stapleton, J.A.; Swartz, J.R. Tyrosine, cysteine, and S-adenosyl methionine stimulate in vitro [FeFe] hydrogenase activation (2009), PLoS ONE, 4, e7565.
[Zbell 2009] Zbell, A.; Maier, R. Role of the Hya hydrogenase in recycling of anaerobically produced H2 in Salmonella enterica serovar Typhimurium (2009), Appl. Environ. Microbiol., 75, 1456-1459.
[Vargas 2011] Vargas, W.A.; Weyman, P.D.; Tong, Y.; Smith, H.O.; Xu, Q. A [NiFe]-hydrogenase from Alteromonas macleodii with unusual stability in the presence of oxygen and high temperature (2011), Appl. Environ. Microbiol., 77, 1990-1998.
[Nishimura 2010] Nishimura, H.; Kitano, Y.; Inoue, T.; Nomura, K.; Sako, Y. Purification and characterization of membrane-associated hydrogenase from the deep-sea epsilonproteobacterium Hydrogenimonas thermophila (2010), Biosci. Biotechnol. Biochem., 74, 1624-1630.
[Constant 2010] Constant, P.; Chowdhury, S.P.; Pratscher, J.; Conrad, R. Streptomycetes contributing to atmospheric molecular hydrogen soil uptake are widespread and encode a putative high-affinity [NiFe]-hydrogenase (2010), Environ. Microbiol., 12, 821-829.
[Seabra 2009] Seabra, R.; Santos, A.; Pereira, S.; Moradas-Ferreira, P.; Tamagnini, P. Immunolocalization of the uptake hydrogenase in the marine cyanobacterium Lyngbya majuscula CCAP 1446/4 and two Nostoc strains (2009), FEMS Microbiol. Lett., 292, 57-62.
[Ciccolella 2010] Ciccolella, C.O.; Raynard, N.A.; Mei, J.H.; Church, D.C.; Ludwig, R.A. Symbiotic legume nodules employ both rhizobial exo- and endo-hydrogenases to recycle hydrogen produced by nitrogen fixation (2010), PLoS ONE, 5, e12094.
[Barz 2010] Barz, M.; Beimgraben, C.; Staller, T.; Germer, F.; Opitz, F.; Marquardt, C.; Schwarz, C.; Gutekunst, K.; Vanselow, K.H.; Schmitz, R.; LaRoche, J.; Schulz, R.; Appel, J. Distribution analysis of hydrogenases in surface waters of marine and freshwater environments (2010), PLoS ONE, 5, e13846.
[Cracknell 2009] Cracknell, J.A.; Wait, A.F.; Lenz, O.; Friedrich, B.; Armstrong, F.A. A kinetic and thermodynamic understanding of O2 tolerance in [NiFe]-hydrogenases (2009), Proc. Natl. Acad. Sci. USA, 106, 20681-20686.
[Sasaki 2012] Sasaki, D.; Watanabe, S.; Kanai, T.; Atomi, H.; Imanaka, T.; Miki, K. Characterization and in vitro interaction study of a [NiFe] hydrogenase large subunit from the hyperthermophilic archaeon Thermococcus kodakarensis KOD1 (2012), Biochem. Biophys. Res. Commun., 417, 192-196.
[Abou Hamdan 2012] Abou Hamdan, A.; Dementin, S.; Liebgott, P.P.; Gutierrez-Sanz, O.; Richaud, P.; De Lacey, A.L.; Rousset, M.; Bertrand, P.; Cournac, L.; Leger, C. Understanding and tuning the catalytic bias of hydrogenase (2012), J. Am. Chem. Soc., 134, 8368-8371.
[Tremblay 2012] Tremblay, P.L.; Lovley, D.R. Role of the NiFe hydrogenase Hya in oxidative stress defense in Geobacter sulfurreducens (2012), J. Bacteriol., 194, 2248-2253.
[Pinske 2012] Pinske, C.; McDowall, J.S.; Sargent, F.; Sawers, R.G. Analysis of hydrogenase 1 levels reveals an intimate link between carbon and hydrogen metabolism in Escherichia coli K-12 (2012), Microbiology, 158, 856-868.
[Fritsch 2011] Fritsch, J.; Scheerer, P.; Frielingsdorf, S.; Kroschinsky, S.; Friedrich, B.; Lenz, O.; Spahn, C. The crystal structure of an oxygen-tolerant hydrogenase uncovers a novel iron-sulphur centre (2011), Nature, 479, 249-253.
[Hei 1994] Hei, D.J.; Clark, D.S. Pressure stabilization of proteins from extreme thermophiles (1994), Appl. Environ. Microbiol., 60, 932-939.
[Flanagan 2016] Flanagan, L.A.; Wright, J.J.; Roessler, M.M.; Moir, J.W.; Parkin, A. Re-engineering a NiFe hydrogenase to increase the H2 production bias while maintaining native levels of O2 tolerance (2016), Chem. Commun. (Camb.), 52, 9133-9136 .
[Filippi 2015] Filippi, G.; Arrigoni, F.; Bertini, L.; De Gioia, L.; Zampella, G. DFT dissection of the reduction step in H2 catalytic production by [FeFe]-hydrogenase-inspired models can the bridging hydride become more reactive than the terminal isomer? (2015), Inorg. Chem., 54, 9529-9542 .
[Pinske 2015] Pinske, C.; Jaroschinsky, M.; Linek, S.; Kelly, C.L.; Sargent, F.; Sawers, R.G. Physiology and bioenergetics of [NiFe]-hydrogenase 2-catalyzed H2-consuming and H2-producing reactions in Escherichia coli (2015), J. Bacteriol., 197, 296-306 .
[Chandrayan 2015] Chandrayan, S.K.; Wu, C.H.; McTernan, P.M.; Adams, M.W. High yield purification of a tagged cytoplasmic [NiFe]-hydrogenase and a catalytically-active nickel-free intermediate form (2015), Protein Expr. Purif., 107, 90-94 .
[Yang 2021] Yang, C.; Li, Z.; Zhao, D.; Chen, J.; Zhu, X.; Zhang, X.; Bi, C. Engineering an efficient H2 utilizing Escherichia coli platform by modulation of endogenous hydrogenases (2021), Biochem. Eng. J., 166, 107851 .
[Beaton 2018] Beaton, S.E.; Evans, R.M.; Finney, A.J.; Lamont, C.M.; Armstrong, F.A.; Sargent, F.; Carr, S.B. The structure of hydrogenase-2 from Escherichia coli implications for H2-driven proton pumping (2018), Biochem. J., 475, 1353-1370 .
[Loeffler 2019] Loeffler, M.; Kuemmel, S.; Vogt, C.; Richnow, H.H. H2 kinetic isotope fractionation superimposed by equilibrium isotope fractionation during hydrogenase activity of D. vulgaris strain Miyazaki (2019), Front. Microbiol., 10, 1545 .
[Mirzoyan 2018] Mirzoyan, S.; Trchounian, A.; Trchounian, K. Role of hydrogenases 3 and 4 in Escherichia coli growth and H2 producing hydrogenase activity during anaerobic utilization of lactose (2018), Int. J. Hydrogen Energy, 43, 18151-18159 .
[Zhang 2020] Zhang, L.; Morello, G.; Carr, S.B.; Armstrong, F.A. Aerobic photocatalytic H2 production by a [NiFe] hydrogenase engineered to place a silver nanocluster in the electron relay (2020), J. Am. Chem. Soc., 142, 12699-12707 .
[Eckert 2019] Eckert, C.A.; Freed, E.; Wawrousek, K.; Smolinski, S.; Yu, J.; Maness, P.C. Inactivation of the uptake hydrogenase in the purple non-sulfur photosynthetic bacterium Rubrivivax gelatinosus CBS enables a biological water-gas shift platform for H2 production (2019), J. Ind. Microbiol. Biotechnol., 46, 993-1002 .